Type: synthetic organic

Targets:
discoidin domain receptor tyrosine kinase 1 [DDR1] (inhibitor, inhibition, selective; pKd 8.3; human; PMID 27219676)
discoidin domain receptor tyrosine kinase 1 [DDR1] (inhibitor, inhibition, selective; pIC50 8.0; human; PMID 27219676)

Ligand: compound 6j [PMID: 27219676]